CLINT1 (Homo sapiens): relations recorded in Comparative Toxicogenomics Database
Gene-to-gene relations here were derived automatically, often by joining two papers through a shared chemical. They need not mean that one gene acts on the other.

CLINT1 has its expression controlled by FGF2 [PMID 37664457].
CLINT1 has its state changed by OGA.
CLINT1 is affected by Bisphenol B [PMID 34186270]; Copper [PMID 20971185]; FR900359 [PMID 37730182]; all-trans-retinoic acid [PMID 23830798]; aristolochic acid A [PMID 33212167]; benzo[a]pyrene diol epoxide I [PMID 19150397]; caffeine [PMID 35688186]; cyclosporin A [PMID 20106945]; enzyme inhibitor [PMID 23301498]; formaldehyde [PMID 20655997]; ivermectin [PMID 32959892]; lead(0) [PMID 19921347]; methylparaben [PMID 31745603]; ozone [PMID 35430440]; paracetamol [PMID 21420995]; sodium arsenite [PMID 33939924]; uranium atom [PMID 15672453]; valproic acid [PMID 25979313].
CLINT1 is in a complex with CAPRIN1.